Organism: Methanocaldococcus jannaschii (strain ATCC 43067 / DSM 2661 / JAL-1 / JCM 10045 / NBRC 100440) (Methanococcus jannaschii)

Sub-pathway: spermidine from putrescine
Step 1 of 1: Polyamine aminopropyltransferase, gene speE (MJ0313), UniProt Q57761, EC 2.5.1.16
  S-adenosyl 3-(methylsulfanyl)propylamine + putrescine = S-methyl-5'-thioadenosine + spermidine + H(+) [RHEA:12721]
  Location: Cytoplasm
  Evidence for the pathway: by sequence model

Pathway: spermidine biosynthesis (amine and polyamine biosynthesis) in Methanocaldococcus jannaschii (strain ATCC 43067 / DSM 2661 / JAL-1 / JCM 10045 / NBRC 100440) (Methanococcus jannaschii).
